Regulon: IolR regulon
Species: Bacillus amyloliquefaciens FZB42
Database: RegPrecise 3
Biological process: Inositol utilization
Effector: 2-deoxy-5-keto-D-gluconate 6-phosphate
Regulator family: DeoR
Regulator locus tag: RBAM_036790
Regulog: IolR - Bacillales
Regulator type: Transcription factor
Regulation mode: repressor
Size: 12 genes in 2 operons
Method: comparative genomics reconstruction; positions are relative to the first gene's start codon

Regulated operons:
Operon iolA-iolB-iolC-iolD-iolE-iolF-iolG-iolH-iolI-iolJ
  Sites: TAACCAAGAAATGACCAAAACA at -224 (score 6.5); TGACCAAAACATAACCTGTAAA at -213 (score 4.6)
  iolA (RBAM_036780): Methylmalonate-semialdehyde dehydrogenase (EC 1.2.1.27)
  iolB (RBAM_036770): 5-deoxy-glucuronate isomerase (EC 5.3.1.-)
  iolC (RBAM_036760): 5-keto-2-deoxygluconokinase (EC 2.7.1.92)
  iolD (RBAM_036750): 3D-(3,5/4)-trihydroxycyclohexane-1,2-dione hydrolase
  iolE (RBAM_036740): Inosose dehydratase (EC 4.2.1.44)
  iolF (RBAM_036730): Minor myo-inositol transporter IolF
  iolG (RBAM_036720): Myo-inositol 2-dehydrogenase 1 (EC 1.1.1.18)
  iolH (RBAM_036710): putative sugar-phosphate epimerase/isomerase IolH
  iolI (RBAM_036700): Inosose isomerase (EC 5.3.99.-)
  iolJ (RBAM_036690): 5-keto-2-deoxy-D-gluconate-6 phosphate aldolase (EC 4.1.2.29)
Operon iolR-iolS
  Site: ACTATTGATTAACTTCTGGTGT at -69 (score -0.6)
  iolR (RBAM_036790): Transcriptional regulator of myo-inositol utilization, DeoR family
  iolS (RBAM_036800): Oxidoreductase
